7,8-dihydro-8-oxoguanine
Homo sapiens, Comparative Toxicogenomics Database, MeSH C453560

Interactions in context:
- OGG1 protein results in decreased abundance of 7,8-dihydro-8-oxoguanine (PMID 21873502)
